# samuraciclib
Type: synthetic organic

Targets:
- cyclin dependent kinase 1 [CDK1] (inhibitor, inhibition; pIC50 5.7; human; PMID 29545334)
- cyclin dependent kinase 2 [CDK2] (inhibitor, inhibition; pIC50 6.2; human; PMID 29545334)
- cyclin dependent kinase 7 [CDK7] (inhibitor, inhibition, selective; pIC50 7.4; human; PMID 29545334)
- cyclin dependent kinase 9 [CDK9] (inhibitor, inhibition; pIC50 5.9; human; PMID 29545334)